A simplified diagram of the metabolic fate of maternal dietary choline and its delivery to the developing fetus
Choline: Exploring the Growing Science on Its Benefits for Moms and Babies. Hunter W. Korsmo, et al. Nutrients. 2019 Aug;11(8):1823. PMC6722688, Figure 1

A simplified diagram of the metabolic fate of maternal dietary choline and its delivery to the developing fetus. In the liver, choline can be used to make phosphatidylcholine (PC) through the cytidine diphosphate (CDP)-choline pathway (CDP-PC), or it can be oxidized to betaine and serve as a source of methyl groups for PC synthesis via the de novo phosphatidylethanolamine N-methyltransferase (PEMT) pathway (PEMT-PC). Both pathways are upregulated during the third trimester of pregnancy, but PEMT-derived PC is preferentially partitioned to the developing fetus. CM, chylomicron; MET, methionine; PE, phosphatidylethanolamine; SAM, S-adenosylmethionine; VLDL, very low-density lipoprotein.

Possible Homo sapiens genes, matched automatically to the figure's text: PEMT, PEX3, PC
